Isorhamnetin (cpd06974) in ModelSEED biochemistry

formula C16H11O7, charge -1, mass 315.0; SMILES COc1cc(-c2oc3cc([O-])cc(O)c3c(=O)c2O)ccc1O; InChIKey IZQSVPBOUDKVDZ-UHFFFAOYSA-M

Synonyms: 3'-methoxyquercetin; 3,5-dihydroxy-2-(4-hydroxy-3-methoxyphenyl)-4-oxo-4H-1-benzopyran-7-olate; 3,5-dihydroxy-2-(4-hydroxy-3-methoxyphenyl)-4-oxo-4H-chromen-7-olate; 3-Methylquercetin; 3-methylquercetin; Quercetin 3'-methyl ether

KEGG C10084; MetaCyc CPD-8004; ChEBI 144055

Formed in:
- Adenosine 3-5-bisphosphate + H+ + 3' methylquercetin 3-sulphate => 3-phosphoadenylylsulfate + Isorhamnetin (rxn20880)
- S-Adenosyl-L-methionine + Quercetin <=> S-Adenosyl-homocysteine + 2 H+ + Isorhamnetin (rxn24726, EC 2.1.1.-)
- S-Adenosyl-L-methionine + CPD-520 <=> S-Adenosyl-homocysteine + Isorhamnetin (rxn30948)
Consumed in:
- S-Adenosyl-L-methionine + Isorhamnetin <=> S-Adenosyl-homocysteine + H+ + 3',4'-dimethylquercetin (rxn40858)
- S-Adenosyl-L-methionine + Isorhamnetin <=> S-Adenosyl-homocysteine + H+ + 3,3'-dimethylquercetin (rxn42713)
- UDP-glucose + Isorhamnetin <=> UDP + H+ + isorhamnetin 3-O-glucoside (rxn48472)